Ltbp4 (MGI:MGI:1321395)
Organism: Mus musculus
Type: Gene Ontology causal activity model

Annotated activities:
- Ltbp4 acts causally upstream of or within hormone secretion [mutant phenotype: PMID 12208849]
- Ltbp4 acts causally upstream of or within transforming growth factor beta receptor signaling pathway [mutant phenotype: PMID 12208849]
Other statements:
- Ltbp4 (located in extracellular matrix) [direct assay: PMID 12208849]